MNXR96608: CEPTC 18 2 20 4

Reaction: CDP-choline (MNXM1103046) + Dag hs 18 2 20 4 (MNXM146140) = CMP (MNXM1103302) + Pchol hs 18 2 20 4 (MNXM147586)
Not balanced or not checked.
Compounds:
- CDP-choline (MNXM1103046; chebi:58779), C14H25N4O11P2, charge -1, SMILES C[N+](C)(C)CCOP(=O)([O-])OP(=O)([O-])OC[C@H]1O[C@@H](N2C=CC(N)=NC2=O)[C@H](O)[C@@H]1O
- Dag hs 18 2 20 4 (MNXM146140; biggM:dag_hs_18_2_20_4)
- CMP (MNXM1103302; chebi:60377), C9H12N3O8P, charge -2, SMILES NC1=NC(=O)N([C@@H]2O[C@H](COP(=O)([O-])[O-])[C@@H](O)[C@H]2O)C=C1
- Pchol hs 18 2 20 4 (MNXM147586; biggM:pchol_hs_18_2_20_4)

The same reaction in each source database:
- BiGG CEPTC_18_2_20_4 (CEPTC 18 2 20 4): CMP C9H12N3O8P + H+ + Pchol hs 18 2 20 4[c] = CDPcholine C14H25N4O11P2 + Dag hs 18 2 20 4[c]
